Relations of Homo sapiens SLC2A11 in Recon X, through Pathway Commons
The pairs below are inferred automatically from reactions and complexes. Any citations are for those, not for the pair itself.

SLC2A11 catalyses a step that follows the step catalysed by AMY1A [PMID 385176, 890964, 1701966, 2182619, 2656669, 3103217 and 26 more]; AMY1B [PMID 385176, 890964, 1701966, 2182619, 2656669, 3103217 and 26 more]; AMY1C [PMID 385176, 890964, 1701966, 2182619, 2656669, 3103217 and 26 more]; AMY2A [PMID 385176, 890964, 1701966, 2182619, 2656669, 3103217 and 26 more]; AMY2B [PMID 385176, 890964, 1701966, 2182619, 2656669, 3103217 and 26 more]; FASN [PMID 1701966, 2182619, 2656669, 3103217, 3109378, 3170580 and 24 more]; GANC [PMID 1701966, 2182619, 2656669, 3103217, 3170580, 3399500 and 25 more]; GBA1 [PMID 1701966, 2182619, 2656669, 3103217, 3170580, 3399500 and 24 more]; LCT [PMID 1701966, 2182619, 2656669, 3103217, 3170580, 3399500 and 24 more]; LYZL1 [PMID 385176, 890964, 1701966, 2182619, 2656669, 3103217 and 26 more]; MGAM [PMID 1560017, 1634504, 1695905, 1701966, 2182619, 2656669 and 28 more]; PGGHG [PMID 1701966, 2182619, 2656669, 3103217, 3170580, 3399500 and 23 more]; PYGB [PMID 1701966, 2182619, 2656669, 3103217, 3170580, 3346228 and 24 more]; PYGL [PMID 1701966, 2182619, 2656669, 3103217, 3170580, 3346228 and 24 more]; PYGM [PMID 1701966, 2182619, 2656669, 3103217, 3170580, 3346228 and 24 more]; SI [PMID 1560017, 1634504, 1695905, 1701966, 2182619, 2656669 and 28 more]; SLC2A1 [PMID 1701966, 2182619, 2656669, 3103217, 3170580, 3399500 and 24 more]; SLC3A1 [PMID 1701966, 2182619, 2656669, 3103217, 3170580, 3399500 and 23 more]; SLC3A2 [PMID 1701966, 2182619, 2656669, 3103217, 3170580, 3399500 and 23 more]; SLC5A1 [PMID 1701966, 2182619, 2656669, 3103217, 3170580, 3399500 and 25 more]; SLC5A10 [PMID 1372904, 1415574, 1701966, 2182619, 2656669, 3103217 and 32 more]; SLC5A12 [PMID 1372904, 1415574, 1701966, 2182619, 2656669, 3103217 and 32 more]; SLC5A2 [PMID 1372904, 1415574, 1701966, 2182619, 2656669, 3103217 and 32 more]; SLC5A3 [PMID 1372904, 1415574, 1701966, 2182619, 2656669, 3103217 and 32 more]; SLC5A9 [PMID 1372904, 1415574, 1634504, 1695905, 1701966, 2182619 and 36 more].
SLC2A11 catalyses a step that follows the step catalysed by SLC7A9 [PMID 1701966, 2182619, 2656669, 3103217, 3170580, 3399500 and 23 more]; SORD [PMID 1634504, 1695905, 1701966, 2182619, 3399500, 8419132 and 10 more]; TREH [PMID 1701966, 2182619, 2656669, 3103217, 3170580, 3399500 and 25 more].
SLC2A11 catalyses a step that precedes the step catalysed by ACO1 [PMID 1701966, 2182619, 2656669, 3103217, 3170580, 3399500 and 27 more]; ACO2 [PMID 1701966, 2182619, 2656669, 3103217, 3170580, 3399500 and 27 more]; ACSL1 [PMID 1701966, 2182619, 2656669, 3103217, 3170580, 3399500 and 27 more]; ACSL3 [PMID 1701966, 2182619, 2656669, 3103217, 3170580, 3399500 and 27 more]; ACSL4 [PMID 1701966, 2182619, 2656669, 3103217, 3170580, 3399500 and 27 more]; ACSL5 [PMID 1701966, 2182619, 2656669, 3103217, 3170580, 3399500 and 27 more]; ACSS1 [PMID 1634504, 1695905, 1701966, 2182619, 3399500, 7061426 and 13 more]; ACSS2 [PMID 1634504, 1695905, 1701966, 2182619, 3399500, 7061426 and 13 more]; ACSS3 [PMID 1634504, 1695905, 1701966, 2182619, 3399500, 7061426 and 13 more]; AKR1A1 [PMID 1701966, 2182619, 2656669, 3103217, 3170580, 3399500 and 25 more]; AKR1B1 [PMID 1701966, 2182619, 2656669, 3103217, 3170580, 3399500 and 25 more]; AKR7A2 [PMID 1701966, 2182619, 2656669, 3103217, 3170580, 3399500 and 25 more]; AMY1A [PMID 385176, 890964, 1701966, 2182619, 2656669, 3103217 and 26 more]; AMY1B [PMID 385176, 890964, 1701966, 2182619, 2656669, 3103217 and 26 more]; AMY1C [PMID 385176, 890964, 1701966, 2182619, 2656669, 3103217 and 26 more]; AMY2A [PMID 385176, 890964, 1701966, 2182619, 2656669, 3103217 and 26 more]; AMY2B [PMID 385176, 890964, 1701966, 2182619, 2656669, 3103217 and 26 more]; FASN [PMID 1701966, 2182619, 2656669, 3103217, 3109378, 3170580 and 24 more]; HK1 [PMID 1634504, 1695905, 1701966, 2182619, 2656669, 3103217 and 26 more]; HK2 [PMID 1634504, 1695905, 1701966, 2182619, 2656669, 3103217 and 26 more]; HK3 [PMID 1634504, 1695905, 1701966, 2182619, 2656669, 3103217 and 26 more]; HKDC1 [PMID 1634504, 1695905, 1701966, 2182619, 2656669, 3103217 and 26 more]; KHK [PMID 1634504, 1695905, 1701966, 2182619, 3399500, 8419132 and 9 more]; LYZL1 [PMID 385176, 890964, 1701966, 2182619, 2656669, 3103217 and 26 more]; SLC27A2 [PMID 1701966, 2182619, 2656669, 3103217, 3170580, 3399500 and 27 more].
SLC2A11 catalyses a step that precedes the step catalysed by SLC2A1 [PMID 1701966, 2182619, 2656669, 3103217, 3170580, 3399500 and 24 more]; SLC5A1 [PMID 1701966, 2182619, 2656669, 3103217, 3170580, 3399500 and 25 more]; SLC5A10 [PMID 1372904, 1415574, 1701966, 2182619, 2656669, 3103217 and 32 more]; SLC5A12 [PMID 1372904, 1415574, 1701966, 2182619, 2656669, 3103217 and 32 more]; SLC5A2 [PMID 1372904, 1415574, 1701966, 2182619, 2656669, 3103217 and 32 more]; SLC5A3 [PMID 1372904, 1415574, 1701966, 2182619, 2656669, 3103217 and 32 more]; SLC5A9 [PMID 1372904, 1415574, 1634504, 1695905, 1701966, 2182619 and 36 more].
SLC2A11 controls transport of the chemical D-fructose [PMID 1634504, 1695905, 1701966, 2182619, 3399500, 8419132 and 11 more]; D-glucopyranose [PMID 1701966, 2182619, 2656669, 3103217, 3170580, 3399500 and 23 more].